ARHGEF16
Organism: Homo sapiens
Identifier: Q5VV41
Protein name: Rho guanine nucleotide exchange factor 16

Regulation collected from pathway and interaction resources:
- E2F4 (Transcription factor E2F4) regulates transcription of ARHGEF16 [HTRIdb; PMID 17531812]
- EGR1 (Early growth response protein 1) regulates transcription of ARHGEF16 [JASPAR, PAZAR, DoRothEA confidence C; PMID 20690147]
- ESR2 (Estrogen receptor beta) regulates transcription of ARHGEF16 [PAZAR; PMID 21235772]
- Binding partners, no direction known: SFN [IntAct, SPIKE; PMID 15778465, 36931259]; YWHAG [HINT, IntAct, SPIKE; PMID 17353931, 33961781, 36931259, 17145710]; YWHAZ [HINT, IntAct, SPIKE; PMID 15161933, 33961781]

Intercellular roles and location: intracellular